Organism: Homo sapiens

Regulation collected from pathway and interaction resources:
E2F1 (Transcription factor E2F1) induces transcription of [this gene product] [HTRI, HTRIdb, DoRothEA confidence D; PMID 12629508]
E2F4 (Transcription factor E2F4) induces transcription of [this gene product] [HTRI, HTRIdb, DoRothEA confidence D; PMID 11799066]
MYC (Myc proto-oncogene protein) induces transcription of [this gene product] [DoRothEA-A, HTRI, HTRIdb, RegNetwork, TRED, DoRothEA confidence A; PMID 12747840]

Intercellular roles and location: intracellular, transmembrane

Target: ALG5
Identifier: Q9Y673
Protein name: Dolichyl-phosphate beta-glucosyltransferase